Kinetic measurements of one enzymatic reaction
Bos taurus: diacylglycerol O-acyltransferase (EC 2.3.1.20). Source: Biosynthesis of triacylglycerols containing short-chain fatty acids in lactating cow mammary gland. Activity of diacylglycerol acyltransferase towards short-chain acyl-CoA esters (PMID 598368).
  - forward direction; tissue mammary gland; rate law Michaelis-Menten; pH 5.64, 37 °C; concentration(1,2-Dipalmitoyl glycerol) 2.6e-05 mol g^-1, Vmax 4.5e-08 mol s^-1 g^-1, Km(Butanoyl-CoA) 3.4e-05 M, concentration(unknown compound) 0.57 mg/ml, concentration(Butanoyl-CoA) 0 to 9e-05 M

Reaction: Butanoyl-CoA + 1,2-Dipalmitoyl glycerol <-> Coenzyme A + 1,2-Dipalmitoyl-3-butanoyl glycerol (SABIO-RK)